Pathway figure: A proposed metabolic model and peroxisome remodelling in Euglenozoa
Paper: Differential remodelling of peroxisome function underpins the environmental and metabolic adaptability of diplonemids and kinetoplastids. Jorge Morales, et al. Proc Biol Sci. 2016 May 11;283(1830):20160520. PMC4874719, F4

Caption: A proposed metabolic model and peroxisome remodelling in Euglenozoa. (a) Peroxisomes (Px) and mitochondria (Mt) have been present in the last eukaryotic common ancestor (LECA), with cytosolic location of glycolysis (blue arrows), gluconeogenesis (red arrows), pentose phosphate pathway (PPP), pyrimidine biosynthesis (Pyr) and purine salvage (Pur). PFK and FBPase (FBP) are critical allosteric enzymes in glycolysis and gluconeogenesis, respectively. (b) After the divergence of the lineage leading to Euglenoids, the peroxisomes of the common ancestor of diplonemids and kinetoplastids were remodelled through the sequestration of a subset of glycolytic enzymes, possibly FBPase and others (boxed in yellow). In these remodelled compartments, both glycolysis and gluconeogenesis were functional. (c) The ancestral diplonemids or Diplonema lost glycolysis accompanied by the loss of PFK activity as suggested in our analysis. (d) The ancestral kinetoplastid further sequestered into peroxisomes a part of enzymes for PPP, Pyr, Pur and others such as PEPCK and NADH-fumarate reductase (boxed in blue).
